Glycan: (Gal)1 (GalNAc)1 (Glc)1 (GlcNAc)1 (LFuc)1 (Man)1 (Neu5Ac)1
KEGG glycan G06392

## Properties
  Mass: 1348.2
  Composition: (Gal)1 (GalNAc)1 (Glc)1 (GlcNAc)1 (LFuc)1 (Man)1 (Neu5Ac)1

## Cross-references
  CCSD
  GlyTouCan: G01875VS
  JCGGDB: JCGG-STR012434
